Pathway figure: Inflammation leads through PGE/EP 3 signaling to HDAC5/MEF2‐dependent transcription in cardiac myocytes
Paper: Inflammation leads through PGE/EP 3 signaling to HDAC5/MEF2‐dependent transcription in cardiac myocytes. András D Tóth, et al. EMBO Mol Med. 2018 Jul;10(7):e8536. PMC6034133, F8
Automatic matches of the figure's words to Homo sapiens gene names (unchecked): TIAM1, HDAC5, RAC1

Caption: Schematic representation of the PGE2 triggered signal transduction pathways converging on HDAC5 and subsequently MEF2. PGE2 activates MEF2 through EP3 receptor and the βγ subunit of Gi/o proteins. One pathway implicates activation of PKD and concomitant phosphorylation of HDAC5. The phosphorylated HDAC5 is exported from the nucleus, which results in de‐repression of MEF2 and activation of the embryonic gene programs. In addition, hand in hand activation of Tiam1, Rac1, and PAK2 kinase occurs, which pathway also contributes to the nuclear export of HDAC5 and is responsible for synergistic activation of MEF2.
